Reaction: H2O + Z-Arg-Arg-p-nitroanilide <-> 4-Nitroaniline + Benzyloxycarbonyl-Arg-Arg (SABIO-RK)
MetaNetX Reaction: MNXR130771

Rattus norvegicus: cathepsin B (EC 3.4.22.1), Ctsb (P00787). Source: Characterization of recombinant rat Cathepsin B and nonglycosylated mutants expressed in yeast (PMID 1537854).
  - H2O + Z-Arg-Arg-p-nitroanilide => Benzyloxycarbonyl-Arg-Arg + 4-Nitroaniline; tissue liver; rate law Michaelis-Menten; recombinant; pH 6, 24 °C; kcat/Km(Z-Arg-Arg-p-nitroanilide) 5400 ± 160 M^-1 s^-1, Km(Z-Arg-Arg-p-nitroanilide) 0.00053 ± 3e-05 M, kcat 2.71 ± 0.07 s^-1
  - Z-Arg-Arg-p-nitroanilide + H2O => Benzyloxycarbonyl-Arg-Arg + 4-Nitroaniline; tissue liver; rate law Michaelis-Menten; pH 6, 24 °C; concentration(Z-Arg-Arg-p-nitroanilide) 0.0001 to 0.0023 M, kcat/Km(Z-Arg-Arg-p-nitroanilide) 8310 ± 1010 M^-1 s^-1, kcat 8.29 ± 0.73 s^-1, Km(Z-Arg-Arg-p-nitroanilide) 0.00101 ± 0.00012 M
  - Z-Arg-Arg-p-nitroanilide + H2O => Benzyloxycarbonyl-Arg-Arg + 4-Nitroaniline; tissue liver; kcat 8.55 ± 1.31 s^-1, concentration(Z-Arg-Arg-p-nitroanilide) 0.0001 to 0.0023 M, Km(Z-Arg-Arg-p-nitroanilide) 0.00099 ± 3e-05 M, kcat/Km(Z-Arg-Arg-p-nitroanilide) 8600 ± 1000 M^-1 s^-1
  - Z-Arg-Arg-p-nitroanilide + H2O => Benzyloxycarbonyl-Arg-Arg + 4-Nitroaniline; tissue liver; kcat/Km(Z-Arg-Arg-p-nitroanilide) 8110 ± 445 M^-1 s^-1, concentration(Z-Arg-Arg-p-nitroanilide) 0.0001 to 0.0023 M, kcat 9.67 ± 1.31 s^-1, Km(Z-Arg-Arg-p-nitroanilide) 0.00119 ± 0.00011 M
  - H2O + Z-Arg-Arg-p-nitroanilide => 4-Nitroaniline + Benzyloxycarbonyl-Arg-Arg; tissue liver; rate law Michaelis-Menten; recombinant; pH 6, 24 °C; kcat 5.57 ± 0.13 s^-1, Km(Z-Arg-Arg-p-nitroanilide) 0.00048 ± 3e-05 M, kcat/Km(Z-Arg-Arg-p-nitroanilide) 1.18e+04 ± 380 M^-1 s^-1
  - H2O + Z-Arg-Arg-p-nitroanilide => Benzyloxycarbonyl-Arg-Arg + 4-Nitroaniline; tissue liver; rate law Michaelis-Menten; recombinant; pH 6, 24 °C; Km(Z-Arg-Arg-p-nitroanilide) 0.00044 ± 3e-05 M, kcat/Km(Z-Arg-Arg-p-nitroanilide) 1.68e+04 ± 500 M^-1 s^-1, kcat 7.08 ± 0.16 s^-1
Schistosoma mansoni: cathepsin B (EC 3.4.22.1).
  - Z-Arg-Arg-p-nitroanilide + H2O => Benzyloxycarbonyl-Arg-Arg + 4-Nitroaniline; rate law Michaelis-Menten; recombinant; pH 6, 24 °C; concentration(Z-Arg-Arg-p-nitroanilide) 5e-05 to 0.004 M, kcat/Km(Z-Arg-Arg-p-nitroanilide) 1890 M^-1 s^-1, Km(Z-Arg-Arg-p-nitroanilide) 0.0019 ± 0.00014 M, kcat 3.6 ± 0.42 s^-1